MNXR178211: RSTB-RXN.c

Reaction: ATP (MNXM3) + RSTB-MONOMER (MNXM681217) = ADP (MNXM40333) + PHOSPHO-RSTB (MNXM680546)
Not balanced or not checked.
Compounds:
- ATP (MNXM3; chebi:30616), C10H12N5O13P3, charge -4, SMILES NC1=NC=NC2=C1N=CN2[C@@H]1O[C@H](COP(=O)([O-])OP(=O)([O-])OP(=O)([O-])[O-])[C@@H](O)[C@H]1O
- RSTB-MONOMER (MNXM681217; seedM:cpd29563)
- ADP (MNXM40333; chebi:456216), C10H12N5O10P2, charge -3, SMILES NC1=NC=NC2=C1N=CN2[C@@H]1O[C@H](COP(=O)([O-])OP(=O)([O-])[O-])[C@@H](O)[C@H]1O
- PHOSPHO-RSTB (MNXM680546; seedM:cpd29520)

The same reaction in each source database:
- ModelSEED rxn28149 (RSTB-RXN.c): ATP + RSTB-MONOMER = ADP + PHOSPHO-RSTB
